MNXR204794: reaction in the MetaNetX namespace

Reaction: glutaryl-CoA (MNXM1104451) + (S)-carnitine (MNXM1105736) + H(+) (MNXM1) = CoA (MNXM727276) + Glutarylcarnitine (MNXM727452)
Mass and charge balanced.
Compounds:
- glutaryl-CoA (MNXM1104451; chebi:57378), C26H37N7O19P3S, charge -5, SMILES CC(C)(COP(=O)([O-])OP(=O)([O-])OC[C@H]1O[C@@H](N2C=NC3=C2N=CN=C3N)[C@H](O)[C@@H]1OP(=O)([O-])[O-])[C@@H](O)C(=O)NCCC(=O)NCCSC(=O)CCCC(=O)[O-]
- (S)-carnitine (MNXM1105736; chebi:11060), C7H15NO3, charge 0, SMILES C[N+](C)(C)C[C@@H](O)CC(=O)[O-]
- H(+) (MNXM1; mnx:PROTON), H, charge 1, SMILES [H+]
- CoA (MNXM727276; chebi:57287), C21H32N7O16P3S, charge -4, SMILES CC(C)(COP(=O)([O-])OP(=O)([O-])OC[C@H]1O[C@@H](N2C=NC3=C2N=CN=C3N)[C@H](O)[C@@H]1OP(=O)([O-])[O-])[C@@H](O)C(=O)NCCC(=O)NCCS
- Glutarylcarnitine (MNXM727452; chebi:165628), C12H21NO6, charge 0, SMILES C[N+](C)(C)C[C@H](CC(=O)[O-])OC(=O)CCCC(=O)O

The same reaction in each source database:
- VMH FAOXC5C5DCc: h + L-Carnitine + glutaryl-CoA(5-) => Coenzyme A + glutaryl carnitine
